MNXR192785: reaction in the MetaNetX namespace

Reaction: Reduced acceptor (MNXM1102419) + pyruvate (MNXM23) + L-arginine (MNXM739527) = D-octopine (MNXM1368994) + Acceptor (MNXM8975) + H2O (WATER)
Not balanced or not checked.
Compounds:
- Reduced acceptor (MNXM1102419; keggC:C00030)
- pyruvate (MNXM23; chebi:15361), C3H3O3, charge -1, SMILES CC(=O)C(=O)[O-]
- L-arginine (MNXM739527; chebi:32682), C6H15N4O2, charge 1, SMILES NC(=[NH2+])NCCC[C@H]([NH3+])C(=O)[O-]
- D-octopine (MNXM1368994; chebi:57520), C9H18N4O4, charge 0, SMILES C[C@@H]([NH2+][C@@H](CCCNC(N)=[NH2+])C(=O)[O-])C(=O)[O-]
- Acceptor (MNXM8975; keggC:C00028)
- H2O (WATER; mnx:WATER), H2O, charge 0, SMILES [H]O[H]

The same reaction in each source database:
- KEGG R12707: Octopine + H2O + Acceptor <=> L-Arginine + Pyruvate + Reduced acceptor
